Pathway figure: Cavin-3 regulates caveolae signalling
Paper: A new regulator of caveolae signalling. Alan J Whitmarsh. eLife. 2013;2:e01428. PMC3780539, F1
Text mining of the figure suggests these Homo sapiens genes: ACTC1, AKT1, AKT2, ACTG2, ACTB, ACTA1, AKT3, CAVIN1, ACTG1, MAPK3, ACTA2, EGR1, MAPK1, CAVIN3

Caption: Cavin-3 forms a complex with cavin-1 and caveolin and helps stabilize caveolae at the plasma membrane by linking them to the actin cytoskeleton via the protein myosin-1c. Caveolae at the plasma membrane can promote cellular growth by recruiting components of the ERK MAP kinase pathway and facilitating its activation by growth factors. ERK signalling can suppress (dashed red line) the activity of Akt, a protein kinase that is involved in many processes inside the cell. The loss of cavin-3 leads to enhanced Akt activity, which promotes cell survival and aerobic glycolysis, which may help explain why cavin-3 has tumour suppressor activity.
